Protein: Ensa (endosulfine alpha)
Species: Mus musculus
Database: PhosphoSitePlus regulatory sites
Protein type: Inhibitor; Protein phosphatase, regulatory subunit
UniProt: P60840

Modified sites with a known effect (1):
- S67 phosphorylation: KGQKYFDsGDYNMAK | domain Endosulfine | process: cell cycle regulation; signaling pathway regulation | note: part of MASTL-ENSA-PP2A pathway | PMID 30293837
